Text mining of the figure suggests these Homo sapiens genes: DDX41, CGAS, DHX9, DHX36, TRAF6, IRF7, MAVS, TBK1, IRF3

Caption: RNA helicases, the proteins sensing dsDNA and the cross talk between dsDNA and dsRNA sensingDHX9 binds to CpG-B DNA through its DUF1605 domain and leads to NF-κB pathway activation and proinflammatory cytokine release. DHX36 binds to CpG-A DNA through its DEAH domain, resulting in IRF7 activation and IFN-α release. DDX41 recognizes dsDNA through its DEAD domain and interacts with STING/TBK1 to mediate IRF3 activation and type I IFN expression. DDX41 interacts directly with bacterial c-di-GMP and cGAMP from cGAS to mediate type I IFN signaling after interaction with STING. POL III binds to AT-rich dsDNA or VZV DNA to convert this DNA to 5′-triphosphate dsRNA (5′-ppp-dsRNA). 5′-ppp-dsRNA is recognized by RIG-I and interacts with MAVS to mediate type I IFN production.
Paper: DNA Sensing in the Innate Immune Response. Benoit Briard, et al. Physiology (Bethesda). 2020 Mar 1;35(2):112-124. PMC7276919, F4
Pathway figure: RNA helicases, the proteins sensing dsDNA and the cross talk between dsDNA and dsRNA sensingDHX9 binds to CpG-B DNA through its DUF1605 domain and leads to NFKB pathway activation and proinflammatory cytokine release
